Possible Homo sapiens genes, matched automatically to the figure's text: TDG, DNMT3A, DNMT1, ME3

Caption: Epigenetic changes in routine and tumor cells in breast cancer. Epigenetic modifications such as DNA methylation and histone modification alter DNA accessibility and chromatin structure, thereby regulating patterns of gene expression. In normal cells, DNA methyltransferases (DNMTs) add a methyl group at position 5 of the pyrimidine ring of cytosine, which is known as DNA methylation. The Ten Eleven Translocation (TET) family of proteins catalyze the subsequent oxidations of 5-methylcytosine (5mC) to 5-hydroxymethylcytosine (5hmC), 5-formylcytosine (5fC), and 5-carboxylcytosine (5caC). TET proteins therefore provide an active pathway for DNA demethylation and consequently have relevance for regulation of gene expression. TET proteins can also mediate active demethylation via excision of 5fC and 5caC by thymine DNA glycosylase (TDG). Additionally, histone acetyltransferases (HATs) acetylate conserved lysine amino acids on histone proteins by transferring an acetyl group from acetyl-CoA to form ε-N-acetyllysine. Also, the methylation of histone H3 at lysine 27 (H3K27me1/2/3) is catalyzed by polycomb repressive complex 2 (PRC2)—which is a chromatin-modifying enzyme. Moreover, both gene transcriptional repression and normal organismal development can be maintained by this complex. Nonetheless, cancer cells have a different epigenetic profile. Decreased methylation was seen in the epigenetic profile of cancer cells. This decreased methylation can affect the activity of large numbers of genes. Since methylation has been linked with decreased gene activity, the implication of hypomethylation is to escalate the activity of the affected genes. In this condition, if genes involved are in cell growth, this event can result in cell division and, thus, cancer progression. In addition, increased activity of histone deacetylases (HDACs) has been found in different types of cancer cells such as breast cancer, and it is marked by a loss of histone acetyl markers. Histone methyltransferases (HMTs) are enzymes that add methyl groups to histones, while histone demethylases (HDMs) have the inverse function. In breast cancer cells, HMTs may be altered so that they place methyl groups at the wrong spot, thereby silencing tumor suppressor genes. All these events as well as mutation of SWI/SNF chromatin remodeling complex subunits can lead to abnormal chromatin structure, contributing to cancer development
Paper: The role of epigenetic modifications in drug resistance and treatment of breast cancer. Mohsen Karami Fath, et al. Cell Mol Biol Lett. 2022;27:52. PMC9238060, F2
Pathway figure: Epigenetic modifications in drug resistance and treatment of breast cancer
